# centromere protein Sim4
KEGG ortholog K11698
Symbol: SIM4

Genes in model organisms:
  Schizosaccharomyces pombe (fission yeast): sim4
